CTP biosynthesis via de novo pathway in Ureaplasma parvum serovar 3 (strain ATCC 700970)

Class: Pyrimidine metabolism

Sub-pathway: UDP from UMP (UMPK route)
Step 1 of 1: Uridylate kinase, gene pyrH (UU513), UniProt Q9PPX6, EC 2.7.4.22
  UMP + ATP = UDP + ADP [RHEA:24400]
  Regulation: Unlike other bacteria, is not activated by GTP. UTP is a competitive inhibitor against UMP and a non-competitive inhibitor toward ATP.
  Location: Cytoplasm

Sub-pathway: CTP from UDP
Step 2 of 2: Putative CTP synthase, gene pyrG (UU284), UniProt Q9PQK7, EC 6.3.4.2
  UTP + L-glutamine + ATP + H2O = CTP + L-glutamate + ADP + phosphate + 2 H(+) [RHEA:26426]
  L-glutamine + H2O = L-glutamate + NH4(+) [RHEA:15889]
  UTP + NH4(+) + ATP = CTP + ADP + phosphate + 2 H(+) [RHEA:16597]
  Regulation: Allosterically activated by GTP, when glutamine is the substrate; GTP has no effect on the reaction when ammonia is the substrate. The allosteric effector GTP functions by stabilizing the protein conformation that binds the tetrahedral intermediate(s) formed during glutamine hydrolysis. Inhibited by the product CTP, via allosteric rather than competitive inhibition.
  Function: Catalyzes the ATP-dependent amination of UTP to CTP with either L-glutamine or ammonia as the source of nitrogen. Regulates intracellular CTP levels through interactions with the four ribonucleotide triphosphates.
  Evidence for the pathway: by similarity
